GlxR regulon
Corynebacterium diphtheriae NCTC 13129, RegPrecise 3

Biological process: Energy metabolism; Carbohydrate metabolism
Effector: Cyclic 3',5'-AMP
Regulator family: CRP
Regulator locus tag: DIP0303
Regulog: GlxR - Corynebacteriaceae
Regulator type: Transcription factor
Regulation mode: repressor (activator)
Size: 80 genes in 44 operons
Method: comparative genomics reconstruction; positions are relative to the first gene's start codon

Regulated operons:
- whiB4. Site: TGTGAATACACTAACA at -109 (score 3.6). Genes: whiB4 (DIP0299): Predicted transcriptional regulator, WhiB family.
- ramB. Sites: AGTGATTTTGTACACC at -232 (score 3.8); TGTACTGCGCACCACA at -70 (score 3.5). Genes: ramB (DIP0369): Acetate metabolism transcriptional regulator RamB, XRE family.
- gap-pgk-tpiA. Site: TGTGATAACCTTCACA at -356 (score 4.3). Genes: gap (DIP1310): NAD-dependent glyceraldehyde-3-phosphate dehydrogenase (EC 1.2.1.12); pgk (DIP1309): Phosphoglycerate kinase (EC 2.7.2.3); tpiA (DIP1308): Triosephosphate isomerase (EC 5.3.1.1).
- pyc. Site: AGTGCTTTGTTTCACA at -56 (score 4). Genes: pyc (DIP0646): Pyruvate carboxyl transferase (EC 6.4.1.1).
- ramA. Site: AGTGATGCTCGTCACT at -496 (score 4.4). Genes: ramA (DIP1889): Acetate metabolism transcriptional regulator RamA, LuxR family.
- glxR. Sites: AGTGACTCAACACATA at -157 (score 3.7); GGTGATCTAGGAAACA at -137 (score 3.9). Genes: glxR (DIP0303): Carbohydrate and energy metabolism global transcriptional regulator GlxR, Crp family.
- pstS-pstC-pstA. Site: AGTGCGTTACCTAACA at -85 (score 3.6). Genes: pstS (DIP1910): Phosphate ABC transport system, substrate-binding protein; pstC (DIP1909): Phosphate ABC transport system, permease protein 1; pstA (DIP1908): Phosphate ABC transport system, permease protein 2.
- gntK. Site: AGCGGCCTATGTCACA at -430 (score 3.8). Genes: gntK (DIP0254): Gluconokinase (EC 2.7.1.12).
- whiB1. Site: TGTGATCCTTAACACT at -260 (score 4.2). Genes: whiB1 (DIP0712): Predicted transcriptional regulator, WhiB family.
- serC. Site: TGTGGCACACATAACA at -287 (score 4.1). Genes: serC (DIP0784): Phosphoserine aminotransferase (EC 2.6.1.52).
- coaA. Site: GGTGTTTTTTCACACT at -55 (score 3.4). Genes: coaA (DIP0931): Pantothenate kinase (EC 2.7.1.33).
- cg0360. Site: GGTGAGTTGGATCACA at -346 (score 4.2). Genes: cg0360 (DIP0311): Predicted phosphatase.
- deaD. Site: TGTAAGGTGCGACACT at -69 (score 3.7). Genes: deaD (DIP1018): Cold shock ATP-dependent RNA helicase.
- narK-narG-narH-DIP0498-narI. Site: TATGAGAAAAAACACA at -246 (score 3.8). Genes: narK (DIP0501): Nitrate/nitrite transporter; narG (DIP0500): Respiratory nitrate reductase alpha chain (EC 1.7.99.4); narH (DIP0499): Respiratory nitrate reductase beta chain (EC 1.7.99.4); DIP0498: Respiratory nitrate reductase delta chain (EC 1.7.99.4); narI (DIP0497): Respiratory nitrate reductase gamma chain (EC 1.7.99.4).
- pfkA. Site: TGTGATTCCCGCCAAA at -87 (score 3.5). Genes: pfkA (DIP1088): 6-phosphofructokinase (EC 2.7.1.11).
- ctaE-qcrC-qcrA-qcrB. Site: TGTGAGATAACCCACA at -282 (score 4.5). Genes: ctaE (DIP1627): Cytochrome c oxidase polypeptide III (EC 1.9.3.1); qcrC (DIP1626): Ubiquinol cytochrome C oxidoreductase, cytochrome C1 subunit; qcrA (DIP1625): Ubiquinol-cytochrome C reductase, iron-sulfur subunit (EC 1.10.2.2); qcrB (DIP1624): Ubiquinol cytochrome C oxidoreductase, cytochrome B subunit (EC 1.10.2.2).
- ctaA. Site: AGTGGTATAAGCCACT at -74 (score 4). Genes: ctaA (DIP1300): Cytochrome oxidase assembly protein.
- ptsI. Site: CGTGATGACAGACACA at 8 (score 3.8). Genes: ptsI (DIP1428): Phosphoenolpyruvate-protein phosphotransferase of PTS system (EC 2.7.3.9).
- gdh. Site: TGTGTAGAGTCTCACT at -121 (score 3.8). Genes: gdh (DIP1547): NADP-specific glutamate dehydrogenase (EC 1.4.1.4).
- ldh-glpQ-cg3214. Site: TGTAAGGTATATCTCA at -162 (score 3.9). Genes: ldh (DIP2255): L-lactate dehydrogenase (EC 1.1.1.27); glpQ (DIP2254): Glycerophosphoryl diester phosphodiesterase (EC 3.1.4.46); cg3214 (DIP2253): Conserved hypothetical protein.
- cg0952-mctC. Sites: TGTGACTTGGGTAACT at -134 (score 4.2); TGTGGTGCAGCACACA at -102 (score 4.3). Genes: cg0952 (DIP0790): Putative membrane protein; mctC (DIP0791): Monocarboxylic acid transporter.
- serB-cg2778. Site: TGGGATATGAGTCACA at -57 (score 4.2). Genes: serB (DIP1863): Phosphoserine phosphatase (EC 3.1.3.3); cg2778 (DIP1862): Putative hydrolase.
- ctaD. Site: TGTGGCGATAGTCACC at -227 (score 4). Genes: ctaD (DIP1864): Cytochrome c oxidase polypeptide I (EC 1.9.3.1).
- pck. Site: TGTGACGTGTATCTCC at -106 (score 4.2). Genes: pck (DIP2180): Phosphoenolpyruvate carboxykinase [GTP] (EC 4.1.1.32).
- pta-ackA. Sites: AGTCATAAATGTCACA at -185 (score 3.5); TGTGGCACAGGTCTCA at 4 (score 4.2). Genes: pta (DIP2055): Phosphate acetyltransferase (EC 2.3.1.8); ackA (DIP2054): Acetate kinase (EC 2.7.2.1).
- ctaC-ctaF. Site: TGTGACATCTATCACG at -251 (score 4.2). Genes: ctaC (DIP1629): Cytochrome c oxidase polypeptide II (EC 1.9.3.1); ctaF (DIP1628): Cytochrome c oxidase polypeptide IV (EC 1.9.3.1).
- ltsA. Site: CGTGATAGATGTCACA at -191 (score 4.2). Genes: ltsA (DIP1630): Asparagine synthetase [glutamine-hydrolyzing] (EC 6.3.5.4).
- cynT-cg2952. Site: TGTGATCTATGGCAAA at -8 (score 3.8). Genes: cynT (DIP1979): Carbonic anhydrase (EC 4.2.1.1); cg2952 (DIP1978): Conserved hypothetical protein.
- cg2707. Site: TGAGTAGTAGCTCACT at -121 (score 3.9). Genes: cg2707 (DIP0538): Predicted ATPase.
- gntP. Site: GGAGGTATAAGTCTCA at -89 (score 3.6). Genes: gntP (DIP0253): Gluconate permease.
- msiK1. Site: TGAGATATAGACCTCT at -185 (score 3.7). Genes: msiK1 (DIP0539): Maltose/maltodextrin ABC transporter, ATP-binding protein.
- nrdF. Site: TGTGCCGAAAGTCACA at -76 (score 4.5). Genes: nrdF (DIP1865): Ribonucleotide reductase of class Ib (aerobic), beta subunit (EC 1.17.4.1).
- sdhC-sdhA-sdhB-cg0448. Site: GGTGACCTAATTCACA at -82 (score 4.6). Genes: sdhC (DIP0370): Succinate dehydrogenase, cytochrome b subunit (EC 1.3.99.1); sdhA (DIP0371): Succinate dehydrogenase, flavoprotein subunit (EC 1.3.99.1); sdhB (DIP0372): Succinate dehydrogenase, iron-sulfur cluster subunit (EC 1.3.99.1); cg0448 (DIP0373): Conserved hypothetical protein.
- gabD2. Site: TATGACGCATACAACA at -1 (score 3.5). Genes: gabD2 (DIP0833): Succinate-semialdehyde dehydrogenase [NADP+] (EC 1.2.1.16).
- ftn. Sites: TGTGACTTTCGGCACA at -252 (score 4.5); CGTGGCATATCTCACC at -173 (score 3.7). Genes: ftn (DIP1866): Ferritin.
- copR-copS-copZ-copB. Sites: GGTGGGCTGGGTCACC at -257 (score 3.8); TATGGCTGACCACACA at -1 (score 3.4). Genes: copR (DIP0064): Copper homeostasis transcriptional regulator CopR, OmpR family; copS (DIP0063): Copper homeostasis regulatory system, sensor kinase; copZ (DIP0062): Copper insertion chaperone and transporter component; copB (DIP0061): Copper-translocating P-type ATPase (EC 3.6.3.4).
- echA3. Sites: GGTGTCGGAAACCACA at -51 (score 3.8); GGTGATGTGGAACACT at -23 (score 4.2). Genes: echA3 (DIP0885): 3-hydroxyisobutyryl-CoA hydrolase (EC 3.1.2.4).
- cg3286-copO. Site: GGTGACCCAGCCCACC at -102 (score 3.8). Genes: cg3286 (DIP0066): conserved hypothetical protein; copO (DIP0067): Multicopper oxidase, secreted.
- DIP1282-acn-acnR. Site: TGTGATATGGGGCACT at -223 (score 4.3). Genes: DIP1282: Putative ORF; acn (DIP1283): Aconitate hydratase (EC 4.2.1.3) / 2-methylisocitrate dehydratase (EC 4.2.1.99); acnR (DIP1284): Aconitase gene transcriptional regulator AcnR, TetR family.
- cg1735. Site: AGTGCCCCATATCACA at -307 (score 4.3). Genes: cg1735 (DIP1281): Secreted cell wall-associated hydrolase (invasion-associated protein).
- atpB-atpE-atpF-atpH-atpA-atpG-atpD-atpC. Site: TGTGACGGAGGTAACA at -310 (score 4.2). Genes: atpB (DIP1046): ATP synthase A chain (EC 3.6.3.14); atpE (DIP1047): ATP synthase C chain (EC 3.6.3.14); atpF (DIP1048): ATP synthase B chain (EC 3.6.3.14); atpH (DIP1049): ATP synthase delta chain (EC 3.6.3.14); atpA (DIP1050): ATP synthase alpha chain (EC 3.6.3.14); atpG (DIP1051): ATP synthase gamma chain (EC 3.6.3.14); atpD (DIP1052): ATP synthase beta chain (EC 3.6.3.14); atpC (DIP1053): ATP synthase epsilon chain (EC 3.6.3.14).
- ppc. Site: GGTGATCTGCGCTACA at -64 (score 3.7). Genes: ppc (DIP1122): Phosphoenolpyruvate carboxylase (EC 4.1.1.31).
- pbp1B. Site: TGTTAGTGTATTCACA at -105 (score 3.6). Genes: pbp1B (DIP0298): Multimodular transpeptidase-transglycosylase (EC 2.4.1.129).
- ilvB-ilvN-ilvC. Site: CGTGACCTGCACCATA at -342 (score 3.7). Genes: ilvB (DIP1098): Acetolactate synthase, large subunit (EC 2.2.1.6); ilvN (DIP1099): Acetolactate synthase, small subunit (EC 2.2.1.6); ilvC (DIP1100): Ketol-acid reductoisomerase (EC 1.1.1.86).
